AHR+ARNT
Organism: Homo sapiens
Identifier: complex of P27540_P35869

Regulation collected from pathway and interaction resources:
SIM1 (Single-minded homolog 1) inhibits AHR+ARNT [SIGNOR; PMID 9020169]

Intercellular roles and location: intracellular